Glycolysis in Gluconobacter oxydans (strain 621H) (Gluconobacter suboxydans)

Class: Carbohydrate degradation

Sub-pathway: pyruvate from D-glyceraldehyde 3-phosphate
Step 2 of 5: Phosphoglycerate kinase, gene pgk (GOX0507), UniProt Q5FTL1, EC 2.7.2.3
  (2R)-3-phosphoglycerate + ATP = (2R)-3-phospho-glyceroyl phosphate + ADP [RHEA:14801]
  Location: Cytoplasm
  Evidence for the pathway: by sequence model
Step 3 of 5: 2,3-bisphosphoglycerate-independent phosphoglycerate mutase, gene gpmI (GOX0330), UniProt Q5FU33, EC 5.4.2.12
  (2R)-2-phosphoglycerate = (2R)-3-phosphoglycerate [RHEA:15901]
  Cofactors: Mn(2+)
  Evidence for the pathway: by sequence model
Step 4 of 5: Enolase, gene eno (GOX2279), UniProt Q5FNN5, EC 4.2.1.11
  (2R)-2-phosphoglycerate = phosphoenolpyruvate + H2O [RHEA:10164]
  Cofactors: Mg(2+)
  Location: Cytoplasm. Secreted. Cell surface
  Function: Catalyzes the reversible conversion of 2-phosphoglycerate (2-PG) into phosphoenolpyruvate (PEP). It is essential for the degradation of carbohydrates via glycolysis.
  Evidence for the pathway: by sequence model
